# High-throughput cluster 233
Organism: Saccharomyces cerevisiae S288C
Source: YHTP2008, clusters from affinity purification and mass spectrometry

Subunits:
ATG18
ATG2